Automatic matches of the figure's words to Homo sapiens gene names (unchecked): CABIN1, DYRK2, MDM2, MT-CO2, GATA4, ATF2

Caption: The calcineurin-NFAT pathway: Activation and regulation. Inositol-1,4,5-trisphosphate (IP3), generated by phospholipase Cγ (PLCγ) via cleavage of phosphatidylinositol-4,5-bisphosphate (PIP2), binds to the IP3 receptor (IP3R) and causes the release of Ca2+ from the endoplasmic reticulum (ER). This Ca2+ depletion is sensed by store-operated calcium channels (SOC). Influx of extracellular Ca2+ into the cytosol causes calmodulin (CaM) to bind to calcineurin (composed of calmodulin binding part Calcineurin A-CnA, and regulatory subunit Calcineurin B-CnB), causing its activation. Calcineurin is a phosphatase that dephosphorylates NFAT and leads to its nuclear translocation. The calcineurin-binding protein 1 (CABIN1) and Down's syndrome critical region 1 (DSCR1) protein are endogenous inhibitors of calcineurin. In the nucleus, the NFAT proteins interact with multiple transcriptional partners (such as GATA4, MEF2, c-Fos, c-Jun, etc.) to regulate gene expression. NFAT proteins undergo rephosphorylation and inactivation by multiple NFAT kinases, such as glycogen-synthase kinase 3 (GSK3), casein kinase 1 (CK1), and dual-specificity tyrosine-phosphorylation regulated kinase1/2 (DYRK1 and DYRK2). CK1 and DYRK2 also maintain NFATs in the cytoplasm in hyperphosphorylated state. ATF2: activating transcription factor 2; DAG: diacylglycerol; MEF2: myocyte enhancer factor-2; PKC: protein kinase C; TCR: T cell receptor.
Paper: NFAT as cancer target: Mission possible?. Jiang-Jiang Qin, et al. Biochim Biophys Acta. ;1846(2):297-311. PMC4710172, F2
Pathway figure: Calcineurin-NFAT pathway: Activation and regulation
